# Limk1 (LIM domain kinase 1)

Organism: Mus musculus
Source: PhosphoSitePlus regulatory sites

Modified sites with a known effect (1):
- T508 phosphorylation: PDRKKRYtVVGNPYW | domain PK_Tyr_Ser-Thr | process: neural plasticity; cytoskeletal reorganization | PMID 35487245; 36044862

Protein type: EC 2.7.11.1; KINASE; Kinase, protein; Protein kinase, Ser/Thr (non-receptor); Protein kinase, TKL
UniProt: P53668
